Pathway figure: Galectin-3 is a regulator of metaflammation in adipose tissue and pancreatic islets
Paper: Galectin-3 is a regulator of metaflammation in adipose tissue and pancreatic islets. Nada N Pejnovic, et al. Adipocyte. 2013 Oct 1;2(4):266-271. PMC3774704, F1
Candidate Homo sapiens genes, from OCR of the figure and alias matching: LGALS3, MICE, TLR4, NLRP3, IL10

Caption: Figure 1. Gal-3 is an important regulator of adiposity, metaflammation, and type 2 diabetes. Fat-enriched diets increase plasma concentration of endotoxin (metabolic endotoxemia) and saturated fatty acids such as palmitate, that stress macrophages in metabolic tissues including adipose tissue and pancreatic islets leading to increased production of inflammatory cytokines IL-1β, TNF-α, IL-6, and chemokines which further attract immune cells into tissues and promote systemic inflammation. Gal-3 binds endotoxin and acts as a scavenger molecule for advanced glycation and lipoxidation end products. TLR4, the receptor for lipopolysaccharide (LPS), mediates the innate immune response to bacterial pathogens, but also triggers inflammatory processes upon exposure to certain dietary fats by activating NFκB pathway and NLRP3 inflammasome in macrophages leading to IL-1β secretion that causes insulin resistance. Ablation of Gal-3 leads to accelerated obesity and systemic inflammation, enhanced inflammation in adipose tissue and pancreatic islets, as indicated by increased type-1 T and NKT cells and pro-inflammatory macrophages in visceral adipose tissue and NLRP3 inflammasome and IL-1β expressing macrophages in islets in high-fat diet-fed mice. This is associated with the increased activation of NFκB signaling pathway through binding of AGE to upregulated receptor for AGE (RAGE) and activation of NLRP3 inflammasome by LPS and/or palmitate resulting in increased caspase-1-dependent IL-1β production and IL-6 by LGALS3−/− macrophages. The increase in circulating IL-1β and the decrease of anti-inflammatory IL-10 and IL-13 contribute to the development of insulin resistance and type 2 diabetes in Gal-3-deficient mice.
